NF-kB is activated and signals survival
Signed pathway graph from Reactome. Organism: Homo sapiens.
Genes (4): NFKBIA, NGF, RPS27A, TRAF6

ATP activates or gives rise to (+) NGF ligand:p75NTR:Phospho-IRAK1:TRAF6:p62:Phospho-IKK-beta; ADP
NF-kB complex is a complex of ATP, IkB(alpha):NF-kB complex
NF-kB complex activates or gives rise to (+) NF-kB complex
NFKBIA is released or formed from ATP, IkB(alpha):NF-kB complex
NGF ligand:p75NTR:Phospho-IRAK1:TRAF6:p62:IKK-beta activates or gives rise to (+) NGF ligand:p75NTR:Phospho-IRAK1:TRAF6:p62:Phospho-IKK-beta; ADP
ADP is released or formed from NGF ligand:p75NTR:Phospho-IRAK1:TRAF6:p62:Phospho-IKK-beta, ATP, IkB(alpha):NF-kB complex
Ubiquitinated phospho-IkB is a complex of NFKBIA, UniProt:P62988 RPS27A subunit 1 76 1-76